3-deoxy-manno-octulosonate cytidylyltransferase (kdsB, PA2979); also called CMP-2-keto-3-deoxyoctulosonic acid synthase, CKS, CMP-KDO synthase

Organism: Pseudomonas aeruginosa PAO1
Location: Cytoplasm (Potential)
General function: Involved in lipopolysaccharide biosynthetic process
Specific function: Activates KDO (a required 8-carbon sugar) for incorporation into bacterial lipopolysaccharide in Gram-negative bacteria

Metabolites
3-Deoxy-D-manno-octulosonate; CMP-3-Deoxy-D-manno-octulosonate; Cytidine triphosphate; Pyrophosphate

Gene Ontology
Component: cell part; cytoplasm; intracellular part
Function: 3-deoxy-manno-octulosonate cytidylyltransferase activity; catalytic activity; cytidylyltransferase activity; nucleotidyltransferase activity; transferase activity; transferase activity, transferring phosphorus-containing groups
Process: lipid biosynthetic process; lipid metabolic process; lipopolysaccharide biosynthetic process; metabolic process; primary metabolic process